Regulon: NhaR regulon
Species: Salmonella typhimurium LT2
Database: RegPrecise 3
Biological process: Osmotic stress response
Effector: Potassium ion
Regulator family: LysR
Regulator locus tag: STM0040
Regulog: NhaR - Enterobacteriales
Regulator type: Transcription factor
Regulation mode: activator
Size: 2 genes in 1 operons
Method: comparative genomics reconstruction; positions are relative to the first gene's start codon

Regulated operons:
Operon nhaA-nhaR
  Site: TCGTAAAAAACGA at -104 (score 5.1)
  nhaA (STM0039): Na+/H+ antiporter
  nhaR (STM0040): transcriptional activator of cation transport
